Phosphatidylglycerol biosynthesis in Rickettsia typhi (strain ATCC VR-144 / Wilmington)

Class: Phospholipid metabolism

Sub-pathway: phosphatidylglycerol from CDP-diacylglycerol
Step 1 of 2: CDP-diacylglycerol--glycerol-3-phosphate 3-phosphatidyltransferase, gene pgsA (RT0081), UniProt Q68XS5, EC 2.7.8.5
  a CDP-1,2-diacyl-sn-glycerol + sn-glycerol 3-phosphate = a 1,2-diacyl-sn-glycero-3-phospho-(1'-sn-glycero-3'-phosphate) + CMP + H(+) [RHEA:12593]
  Location: Cell membrane; Multi-pass membrane protein
